Organism: Homo sapiens

Regulation collected from pathway and interaction resources:
1. FSTL5 (Follistatin-related protein 5) acts on [this gene product] [Cellinker, Wojtowicz2020; PMID 32822567]
2. IL1RAPL1 (Interleukin-1 receptor accessory protein-like 1) acts on [this gene product] [Cellinker; PMID 32589946]
3. IL1RAPL2 (X-linked interleukin-1 receptor accessory protein-like 2) acts on [this gene product] [Cellinker; PMID 32589946]
4. E2F4 (Transcription factor E2F4) regulates transcription of [this gene product] [HTRIdb; PMID 17531812]

Intercellular roles and location: adhesion, cell adhesion, cell surface, ecm, intracellular, plasma membrane

Target: CNTN5
Identifier: O94779
Protein name: Contactin-5